Regulated operon: glgBCDAP
Species: Bacillus subtilis 168
Database: DBTBS 4.1

Genes; Synonyms; Direction; Genome position; function, COG ID and conserved groups, where given
glgB; -; 3169763..3171646; COG0296G
glgC; -; 3168624..3169766; COG0448G
glgD; -; 3167569..3168600; COG0448G
glgA; -; 3166118..3167572; COG0297G
glgP; -; 3163735..3166131; COG0058G
Operon evidence: Genome analysis
Reference: Kiel JA, et al. (1994)
Comments:
Binding factor
Regulation; Location; Absolute position; Binding seq.(cis-element); Experimental evidence
SigE; Promoter; -39:+4; 3171655..3171697; CTTCGAATAAATACTATAAATGAAAACTATGATGTCAGAAAGG
Hay RE, et al. (1986): S1, dinucleotide priming Kiel JA, et al. (1994): RG
Terminator sequence; Absolute position; Position from stop codon; Free energy [kcal/mol]
Downstream of
AAAAAGCCGCTGTATAAGCGGCTTTTTTTGTTCACAG >>>>>> <<<<<<
glgP
